Pathway: L-lysine biosynthesis via AAA pathway
Organism: Saccharolobus islandicus (strain Y.N.15.51 / Yellowstone #2) (Sulfolobus islandicus)

Class: Amino-acid biosynthesis

Sub-pathway: L-alpha-aminoadipate from 2-oxoglutarate
Step 1 of 5: Homocitrate synthase, gene YN1551_1618, UniProt C3NHU6, EC 2.3.3.14
  acetyl-CoA + 2-oxoglutarate + H2O => (2R)-homocitrate + CoA + H(+) [RHEA:12929]
  Cofactors: Mg(2+), Mn(2+)
  Evidence for the pathway: by similarity

Sub-pathway: L-lysine from L-alpha-aminoadipate (Thermus route)
Step 2 of 5: [LysW]-aminoadipate/[LysW]-glutamate kinase, gene lysZ (YN1551_0812), UniProt C3NF41, EC 2.7.2.17, 2.7.2.19
  [amino-group carrier protein]-C-terminal-N-(1,4-dicarboxybutan-1-yl)-L-glutamine + ATP = [amino-group carrier protein]-C-terminal-N-(1-carboxy-5-phosphooxy-5-oxopentan-1-yl)-L-glutamine + ADP [RHEA:41944]
  [amino-group carrier protein]-C-terminal-gamma-(L-glutamyl)-L-glutamate + ATP = [amino-group carrier protein]-C-terminal-gamma-(5-phospho-L-glutamyl)-L-glutamate + ADP [RHEA:52632]
  Location: Cytoplasm
  Function: Involved in both the arginine and lysine biosynthetic pathways. Phosphorylates the LysW-bound precursors glutamate (for arginine biosynthesis), respectively alpha-aminoadipate (for lysine biosynthesis).
  Evidence for the pathway: by sequence model
Step 5 of 5: [LysW]-lysine/[LysW]-ornithine hydrolase, gene lysK (YN1551_0817), UniProt C3NF46, EC 3.5.1.130, 3.5.1.132
  [amino-group carrier protein]-C-terminal-gamma-(L-lysyl)-L-glutamate + H2O = [amino-group carrier protein]-C-terminal-L-glutamate + L-lysine [RHEA:48684]
  [amino-group carrier protein]-C-terminal-gamma-(L-ornithyl)-L-glutamate + H2O = [amino-group carrier protein]-C-terminal-L-glutamate + L-ornithine [RHEA:52676]
  Cofactors: Zn(2+), Co(2+)
  Location: Cytoplasm
  Evidence for the pathway: by sequence model
